# dasatinib (anhydrous)
Type: chemical
Organism: Homo sapiens
Identifier: CHEBI:49375

Targets:
- dasatinib (anhydrous) (chemical) down-regulates the activity of ABL1 by chemical inhibition. PMID 22037378
- dasatinib (anhydrous) (chemical) down-regulates ABL1 by chemical inhibition. Other
- dasatinib (anhydrous) (chemical) down-regulates the activity of BCR-ABL (fusion protein) by chemical inhibition. PMID 23409026
- dasatinib (anhydrous) (chemical) down-regulates SRC by chemical inhibition. Other
- dasatinib (anhydrous) (chemical) down-regulates the activity of SRC by chemical inhibition. PMID 22037378